Left side:
- 1-O-hexadecyl-2-acetyl-sn-glycerol [1-O-palmityl-2-acetyl-sn-glycerol]: CHEBI:75936; formula C21H42O4, charge 0; SMILES CCCCCCCCCCCCCCCCOC[C@H](CO)OC(C)=O
- H2O [water]: CHEBI:15377; formula H2O, charge 0; SMILES O
Right side:
- 1-O-hexadecyl-sn-glycerol: CHEBI:34115; formula C19H40O3, charge 0; SMILES CCCCCCCCCCCCCCCCOC[C@@H](O)CO
- acetate: CHEBI:30089; formula C2H3O2, charge -1; SMILES CC(=O)[O-]
- H(+) [hydron]: CHEBI:15378; formula H, charge 1; SMILES [H+]
Reaction SMILES (left to right): CCCCCCCCCCCCCCCCOC[C@H](CO)OC(C)=O.[H]O[H]>>CCCCCCCCCCCCCCCCOC[C@@H](O)CO.CC(=O)[O-].[H+]
Status: approved, chemically balanced.

Enzymes curated in Swiss-Prot (11 proteins, 7 organisms):
- Homo sapiens (Human): LIPE, Hormone-sensitive lipase (Q05469; physiological direction left-to-right; by similarity); NCEH1, Neutral cholesterol ester hydrolase 1 (Q6PIU2; physiological direction left-to-right; experimental; PMID:17052608)
- Mus musculus (Mouse): Lipe, Hormone-sensitive lipase (P54310; physiological direction left-to-right; experimental; PMID:20625037); Nceh1, Neutral cholesterol ester hydrolase 1 (Q8BLF1; physiological direction left-to-right; experimental; PMID:20625037)
- Bos taurus (Bovine): LIPE, Hormone-sensitive lipase (P16386; physiological direction left-to-right; by similarity); NCEH1, Neutral cholesterol ester hydrolase 1 (Q1JQE6; physiological direction left-to-right; by similarity)
- Ictidomys tridecemlineatus (Thirteen-lined ground squirrel) (Spermophilus tridecemlineatus): LIPE, Hormone-sensitive lipase (Q9R101; physiological direction left-to-right; by similarity)
- Pongo abelii (Sumatran orangutan) (Pongo pygmaeus abelii): NCEH1, Neutral cholesterol ester hydrolase 1 (Q5R8Y5; physiological direction left-to-right; by similarity)
- Rattus norvegicus (Rat): Nceh1, Neutral cholesterol ester hydrolase 1 (B2GV54; physiological direction left-to-right; by similarity); Lipe, Hormone-sensitive lipase (P15304; physiological direction left-to-right; by similarity)
- Sus scrofa (Pig): LIPE, Hormone-sensitive lipase (Q68J42; physiological direction left-to-right; by similarity)

Literature: PMID:17052608, PMID:20625037

These participants make up RHEA:38563: 1-O-hexadecyl-2-acetyl-sn-glycerol + H2O = 1-O-hexadecyl-sn-glycerol + acetate + H(+)
Gene Ontology function: GO:0047378 acetylalkylglycerol acetylhydrolase activity
Specific form of: a 1-O-alkyl-2-acetyl-sn-glycerol + H2O = a 1-O-alkyl-sn-glycerol + acetate + H(+) (RHEA:11552)
